Level of organisation: Organ
Organ: blood plasma
Component: object vitellogenins (D014819), action decreased
Upstream events: Reduction, Vitellogenin synthesis in liver; Reduction, Plasma 17beta-estradiol concentrations; Reduction, the ratio of 17beta-estradiol/11-Keto Testosterone in plasma
Downstream events: Reduction, Vitellogenin accumulation into oocytes and oocyte growth/development; Reduction, Cumulative fecundity and spawning
Taxa (evidence): fathead minnow (high), Oryzias latipes (high), Danio rerio (high), Actinopteri (low), Amphibia (low), Aves (moderate), Chondrichthyes (low), Cladistia (moderate), Coelacanthiformes (moderate), Crocodylia (moderate), Dipnomorpha (moderate), Hyperoartia (moderate), Lepidosauria (low), Mammalia (low), Myxini (moderate), Testudinata (moderate), Oviparous Actinopteri (moderate), Oviparous Amphibia (moderate), Oviparous Chondrichthyes (moderate), Oviparous Lepidosauria (moderate), Ornithorhynchus anatinus (moderate), Tachyglossus aculeatus (moderate)
Life stages: Adult, reproductively mature (high)

Name: Reduction, Plasma vitellogenin concentrations
Key event 221, AOP-Wiki

Part of:
- Androgen receptor agonism leading to reproductive dysfunction (in repeat-spawning fish) (AOP 23, as key event)
- Aromatase inhibition leading to reproductive dysfunction (AOP 25, as key event)
- Estrogen receptor antagonism leading to reproductive dysfunction (AOP 30, as key event)
- Prolyl hydroxylase inhibition leading to reproductive dysfunction via increased HIF1 heterodimer formation (AOP 122, as key event)
- Unknown MIE leading to reproductive dysfunction via increased HIF-1alpha transcription (AOP 123, as key event)
- Inhibition of thyroid peroxidase leading to impaired fertility in fish (AOP 271, as key event)
- Inhibition of 5α-reductase leading to decreased population growth rate via impaired fecundity in female fish (AOP 289, as key event)
- Embryonic Activation of the AHR leading to Reproductive failure, via epigenetic down-regulation of GnRHR (AOP 310, as key event)
- Androgen receptor agonism leading to reproduction dysfunction （in zebrafish） (AOP 496, as key event)
- Oxidative Stress in the Fish Ovary Leads to Reproductive Impairment via Reduced Vitellogenin Production (AOP 540, as key event)
- Aromatase inhibition leads to reproductive toxicity (including growth and developmental toxicity) in adult female zebrafish (AOP 549, as key event)

How it works:
Vitellogenin synthesized in the liver is secreted into the blood and circulates to the ovaries for uptake.

How it is measured or detected:
Vitellogenin concentrations in plasma are typically detected using enzyme linked Immunosorbent assay (ELISA; e.g., (Korte et al. 2000; Tyler et al. 1996; Holbech et al. 2001; Fenske et al. 2001). Although less specific and/or sensitive, determination of alkaline-labile phosphate or Western blotting has also been employed.

Taxonomic applicability:
Oviparous vertebrates synthesize yolk precursor proteins that are transported in the circulation for uptake by developing oocytes. Many invertebrates also synthesize vitellogenins that are taken up into developing oocytes via active transport mechanisms. However, invertebrate vitellogenins are transported in hemolymph or via other transport mechanisms rather than plasma.
Sequence Alignment to Predict Across Species Susceptibility (SeqAPASS, Version 9, 06/12/2025) was utilized to generate “low” confidence lines of evidence for the following taxa using NP_001038362.3 accession: Actinopteri (304 species), Amphibia (27 species), Aves (429 species), Chondrichthyes (16 species), Cladistia (2 species), Coelacanthiformes (2 species), Crocodylia (4 species), Dipnomorpha (1 species), Hyperoartia (5 species), Lepidosauria (27 species), Mammalia (228 species), Myxini (1 species), and Testudinata (18 species). The full list of species in each taxa can be found here.
A decision tree was applied to this KE, evaluating the question of “is there evidence that the species has vitellogenin circulating in the blood?”. As captured in the text above, this KE is plausibly applicable to oviparous vertebrates, as well as ovoviviparous vertebrates, as they utilize vitellogenin as a yolk protein, synthesize vitellogenin in the liver, and circulate vitellogenin in the blood (Wahli, 1988; Biscotti et al., 2018). SeqAPASS analyses provided evidence that vitellogenin was conserved across 15 taxa, 13 of which were vertebrate taxa. Thus, the biologically plausible tDOA includes the oviparous and ovoviviparous species within those 13 vertebrate taxa, and the weight of evidence call was adjusted to “moderate” in the table above for those species/taxa: Actinopteri (285 species), Amphibia (26 species), Aves (429 species), Chondrichthyes (15 species), Cladistia (2 species), Coelacanthiformes (2 species), Crocodylia (4 species), Dipnomorpha (1 species), Hyperoartia (5 species), Lepidosauria (25 species), Myxini (1 species), Testudinata (18 species), and the only oviparous mammals, the platypus (Ornithorhynchus anatinus) and echidna (Tachyglossus aculeatus). Individual species distinctions between oviparous and ovoviviparous can be found here. SeqAPASS data was added and weight of evidence calls were updated on 05/27/2026 by Marissa Brickley and Ryan Staub.

References:
- Biscotti, M. A., Barucca, M., Carducci, F., & Canapa, A. (2018). New Perspectives on the Evolutionary History of Vitellogenin Gene Family in Vertebrates. Genome Biology and Evolution, 10(10), 2709–2715. https://doi.org/10.1093/gbe/evy206
- Fenske M, van Aerle R, Brack S, Tyler CR, Segner H. Development and validation of a homologous zebrafish (Danio rerio Hamilton-Buchanan) vitellogenin enzyme-linked immunosorbent assay (ELISA) and its application for studies on estrogenic chemicals. Comp Biochem Physiol C Toxicol Pharmacol. 2001. Jul;129(3):217-32.
- Holbech H, Andersen L, Petersen GI, Korsgaard B, Pedersen KL, Bjerregaard P. Development of an ELISA for vitellogenin in whole body homogenate of zebrafish (Danio rerio). Comp Biochem Physiol C Toxicol Pharmacol. 2001 Sep;130(1):119-31.
- Korte JJ, Kahl MD, Jensen KM, Mumtaz SP, Parks LG, LeBlanc GA, et al. 2000. Fathead minnow vitellogenin: complementary DNA sequence and messenger RNA and protein expression after 17B-estradiol treatment. Environmental Toxicology and Chemistry 19(4): 972-981.
- Tyler C, van der Eerden B, Jobling S, Panter G, Sumpter J. 1996. Measurement of vitellogenin, a biomarker for exposure to oestrogenic chemicals, in a wide variety of cyprinid fish. Journal of Comparative Physiology and Biology 166: 418-426.
- Wahli W. 1988. Evolution and expression of vitellogenin genes. Trends in Genetics. 4:227-232.